rtn4rl1b (ZFIN:ZDB-GENE-040310-3)
GO-CAM causal activity model. Organism: Danio rerio.

Annotated activities:
- rtn4rl1b has protein binding [physical interaction: PMID 19765300]